# RNF123
Organism: Homo sapiens
Identifier: Q5XPI4
Protein name: E3 ubiquitin-protein ligase RNF123

Regulation collected from pathway and interaction resources:
1. BIRC6+RPS27A complex activates RNF123 [SIGNOR; PMID 34199813]
2. BIRC6+UBA52 complex activates RNF123 [SIGNOR; PMID 34199813]
3. BIRC6+UBB complex activates RNF123 [SIGNOR; PMID 34199813]
4. BIRC6+UBC complex activates RNF123 [SIGNOR; PMID 34199813]
5. RPS27A+UBE2A complex activates RNF123 [SIGNOR; PMID 34199813]
6. RPS27A+UBE2B complex activates RNF123 [SIGNOR; PMID 34199813]
7. RPS27A+UBE2C complex activates RNF123 [SIGNOR; PMID 34199813]
8. RPS27A+UBE2D1 complex activates RNF123 [SIGNOR; PMID 34199813]
9. RPS27A+UBE2D2 complex activates RNF123 [SIGNOR; PMID 34199813]
10. RPS27A+UBE2D3 complex activates RNF123 [SIGNOR; PMID 34199813]
11. RPS27A+UBE2D4 complex activates RNF123 [SIGNOR; PMID 34199813]
12. RPS27A+UBE2E1 complex activates RNF123 [SIGNOR; PMID 34199813]
13. RPS27A+UBE2E2 complex activates RNF123 [SIGNOR; PMID 34199813]
14. RPS27A+UBE2E3 complex activates RNF123 [SIGNOR; PMID 34199813]
15. RPS27A+UBE2G1 complex activates RNF123 [SIGNOR; PMID 34199813]
16. RPS27A+UBE2G2 complex activates RNF123 [SIGNOR; PMID 34199813]
17. RPS27A+UBE2H complex activates RNF123 [SIGNOR; PMID 34199813]
18. RPS27A+UBE2I complex activates RNF123 [SIGNOR; PMID 34199813]
19. RPS27A+UBE2J1 complex activates RNF123 [SIGNOR; PMID 34199813]
20. RPS27A+UBE2J2 complex activates RNF123 [SIGNOR; PMID 34199813]
21. RPS27A+UBE2K complex activates RNF123 [SIGNOR; PMID 34199813]
22. RPS27A+UBE2L3 complex activates RNF123 [SIGNOR; PMID 34199813]
23. RPS27A+UBE2L5 complex activates RNF123 [SIGNOR; PMID 34199813]
24. RPS27A+UBE2L6 complex activates RNF123 [SIGNOR; PMID 34199813]
25. RPS27A+UBE2M complex activates RNF123 [SIGNOR; PMID 34199813]
26. RPS27A+UBE2N complex activates RNF123 [SIGNOR; PMID 34199813]
27. RPS27A+UBE2NL complex activates RNF123 [SIGNOR; PMID 34199813]
28. RPS27A+UBE2Q1 complex activates RNF123 [SIGNOR; PMID 34199813]
29. RPS27A+UBE2Q2 complex activates RNF123 [SIGNOR; PMID 34199813]
30. RPS27A+UBE2R2 complex activates RNF123 [SIGNOR; PMID 34199813]
31. RPS27A+UBE2S complex activates RNF123 [SIGNOR; PMID 34199813]
32. RPS27A+UBE2T complex activates RNF123 [SIGNOR; PMID 34199813]
33. RPS27A+UBE2U complex activates RNF123 [SIGNOR; PMID 34199813]
34. RPS27A+UBE2V1 complex activates RNF123 [SIGNOR; PMID 34199813]
35. RPS27A+UBE2V2 complex activates RNF123 [SIGNOR; PMID 34199813]
36. RPS27A+UBE2W complex activates RNF123 [SIGNOR; PMID 34199813]
37. RPS27A+UBE2Z complex activates RNF123 [SIGNOR; PMID 34199813]
38. UBA52+UBE2A complex activates RNF123 [SIGNOR; PMID 34199813]
39. UBA52+UBE2B complex activates RNF123 [SIGNOR; PMID 34199813]
40. UBA52+UBE2C complex activates RNF123 [SIGNOR; PMID 34199813]
41. UBA52+UBE2D1 complex activates RNF123 [SIGNOR; PMID 34199813]
42. UBA52+UBE2D2 complex activates RNF123 [SIGNOR; PMID 34199813]
43. UBA52+UBE2D3 complex activates RNF123 [SIGNOR; PMID 34199813]
44. UBA52+UBE2D4 complex activates RNF123 [SIGNOR; PMID 34199813]
45. UBA52+UBE2E1 complex activates RNF123 [SIGNOR; PMID 34199813]
46. UBA52+UBE2E2 complex activates RNF123 [SIGNOR; PMID 34199813]
47. UBA52+UBE2E3 complex activates RNF123 [SIGNOR; PMID 34199813]
48. UBA52+UBE2G1 complex activates RNF123 [SIGNOR; PMID 34199813]
49. UBA52+UBE2G2 complex activates RNF123 [SIGNOR; PMID 34199813]
50. UBA52+UBE2H complex activates RNF123 [SIGNOR; PMID 34199813]
51. UBA52+UBE2I complex activates RNF123 [SIGNOR; PMID 34199813]
52. UBA52+UBE2J1 complex activates RNF123 [SIGNOR; PMID 34199813]
53. UBA52+UBE2J2 complex activates RNF123 [SIGNOR; PMID 34199813]
54. UBA52+UBE2K complex activates RNF123 [SIGNOR; PMID 34199813]
55. UBA52+UBE2L3 complex activates RNF123 [SIGNOR; PMID 34199813]
56. UBA52+UBE2L5 complex activates RNF123 [SIGNOR; PMID 34199813]
57. UBA52+UBE2L6 complex activates RNF123 [SIGNOR; PMID 34199813]
58. UBA52+UBE2M complex activates RNF123 [SIGNOR; PMID 34199813]
59. UBA52+UBE2N complex activates RNF123 [SIGNOR; PMID 34199813]
60. UBA52+UBE2NL complex activates RNF123 [SIGNOR; PMID 34199813]
61. UBA52+UBE2Q1 complex activates RNF123 [SIGNOR; PMID 34199813]
62. UBA52+UBE2Q2 complex activates RNF123 [SIGNOR; PMID 34199813]
63. UBA52+UBE2R2 complex activates RNF123 [SIGNOR; PMID 34199813]
64. UBA52+UBE2S complex activates RNF123 [SIGNOR; PMID 34199813]
65. UBA52+UBE2T complex activates RNF123 [SIGNOR; PMID 34199813]
66. UBA52+UBE2U complex activates RNF123 [SIGNOR; PMID 34199813]
67. UBA52+UBE2V1 complex activates RNF123 [SIGNOR; PMID 34199813]
68. UBA52+UBE2V2 complex activates RNF123 [SIGNOR; PMID 34199813]
69. UBA52+UBE2W complex activates RNF123 [SIGNOR; PMID 34199813]
70. UBA52+UBE2Z complex activates RNF123 [SIGNOR; PMID 34199813]
71. UBB+UBE2A complex activates RNF123 [SIGNOR; PMID 34199813]
72. UBB+UBE2B complex activates RNF123 [SIGNOR; PMID 34199813]
73. UBB+UBE2C complex activates RNF123 [SIGNOR; PMID 34199813]
74. UBB+UBE2D1 complex activates RNF123 [SIGNOR; PMID 34199813]
75. UBB+UBE2D2 complex activates RNF123 [SIGNOR; PMID 34199813]
76. UBB+UBE2D3 complex activates RNF123 [SIGNOR; PMID 34199813]
77. UBB+UBE2D4 complex activates RNF123 [SIGNOR; PMID 34199813]
78. UBB+UBE2E1 complex activates RNF123 [SIGNOR; PMID 34199813]
79. UBB+UBE2E2 complex activates RNF123 [SIGNOR; PMID 34199813]
80. UBB+UBE2E3 complex activates RNF123 [SIGNOR; PMID 34199813]
81. UBB+UBE2G1 complex activates RNF123 [SIGNOR; PMID 34199813]
82. UBB+UBE2G2 complex activates RNF123 [SIGNOR; PMID 34199813]
83. UBB+UBE2H complex activates RNF123 [SIGNOR; PMID 34199813]
84. UBB+UBE2I complex activates RNF123 [SIGNOR; PMID 34199813]
85. UBB+UBE2J1 complex activates RNF123 [SIGNOR; PMID 34199813]
86. UBB+UBE2J2 complex activates RNF123 [SIGNOR; PMID 34199813]
87. UBB+UBE2K complex activates RNF123 [SIGNOR; PMID 34199813]
88. UBB+UBE2L3 complex activates RNF123 [SIGNOR; PMID 34199813]
89. UBB+UBE2L5 complex activates RNF123 [SIGNOR; PMID 34199813]
90. UBB+UBE2L6 complex activates RNF123 [SIGNOR; PMID 34199813]
91. UBB+UBE2M complex activates RNF123 [SIGNOR; PMID 34199813]
92. UBB+UBE2N complex activates RNF123 [SIGNOR; PMID 34199813]
93. UBB+UBE2NL complex activates RNF123 [SIGNOR; PMID 34199813]
94. UBB+UBE2Q1 complex activates RNF123 [SIGNOR; PMID 34199813]
95. UBB+UBE2Q2 complex activates RNF123 [SIGNOR; PMID 34199813]
96. UBB+UBE2R2 complex activates RNF123 [SIGNOR; PMID 34199813]
97. UBB+UBE2S complex activates RNF123 [SIGNOR; PMID 34199813]
98. UBB+UBE2T complex activates RNF123 [SIGNOR; PMID 34199813]
99. UBB+UBE2U complex activates RNF123 [SIGNOR; PMID 34199813]
100. UBB+UBE2V1 complex activates RNF123 [SIGNOR; PMID 34199813]
101. UBB+UBE2V2 complex activates RNF123 [SIGNOR; PMID 34199813]
102. UBB+UBE2W complex activates RNF123 [SIGNOR; PMID 34199813]
103. UBB+UBE2Z complex activates RNF123 [SIGNOR; PMID 34199813]
104. UBC+UBE2A complex activates RNF123 [SIGNOR; PMID 34199813]
105. UBC+UBE2B complex activates RNF123 [SIGNOR; PMID 34199813]
106. UBC+UBE2C complex activates RNF123 [SIGNOR; PMID 34199813]
107. UBC+UBE2D1 complex activates RNF123 [SIGNOR; PMID 34199813]
108. UBC+UBE2D2 complex activates RNF123 [SIGNOR; PMID 34199813]
109. UBC+UBE2D3 complex activates RNF123 [SIGNOR; PMID 34199813]
110. UBC+UBE2D4 complex activates RNF123 [SIGNOR; PMID 34199813]
111. UBC+UBE2E1 complex activates RNF123 [SIGNOR; PMID 34199813]
112. UBC+UBE2E2 complex activates RNF123 [SIGNOR; PMID 34199813]
113. UBC+UBE2E3 complex activates RNF123 [SIGNOR; PMID 34199813]
114. UBC+UBE2G1 complex activates RNF123 [SIGNOR; PMID 34199813]
115. UBC+UBE2G2 complex activates RNF123 [SIGNOR; PMID 34199813]
116. UBC+UBE2H complex activates RNF123 [SIGNOR; PMID 34199813]
117. UBC+UBE2I complex activates RNF123 [SIGNOR; PMID 34199813]
118. UBC+UBE2J1 complex activates RNF123 [SIGNOR; PMID 34199813]
119. UBC+UBE2J2 complex activates RNF123 [SIGNOR; PMID 34199813]
120. UBC+UBE2K complex activates RNF123 [SIGNOR; PMID 34199813]
121. UBC+UBE2L3 complex activates RNF123 [SIGNOR; PMID 34199813]
122. UBC+UBE2L5 complex activates RNF123 [SIGNOR; PMID 34199813]
123. UBC+UBE2L6 complex activates RNF123 [SIGNOR; PMID 34199813]
124. UBC+UBE2M complex activates RNF123 [SIGNOR; PMID 34199813]
125. UBC+UBE2N complex activates RNF123 [SIGNOR; PMID 34199813]
126. UBC+UBE2NL complex activates RNF123 [SIGNOR; PMID 34199813]
127. UBC+UBE2Q1 complex activates RNF123 [SIGNOR; PMID 34199813]
128. UBC+UBE2Q2 complex activates RNF123 [SIGNOR; PMID 34199813]
129. UBC+UBE2R2 complex activates RNF123 [SIGNOR; PMID 34199813]
130. UBC+UBE2S complex activates RNF123 [SIGNOR; PMID 34199813]
131. UBC+UBE2T complex activates RNF123 [SIGNOR; PMID 34199813]
132. UBC+UBE2U complex activates RNF123 [SIGNOR; PMID 34199813]
133. UBC+UBE2V1 complex activates RNF123 [SIGNOR; PMID 34199813]
134. UBC+UBE2V2 complex activates RNF123 [SIGNOR; PMID 34199813]
135. UBC+UBE2W complex activates RNF123 [SIGNOR; PMID 34199813]
136. UBC+UBE2Z complex activates RNF123 [SIGNOR; PMID 34199813]
137. hsa-miR-155-5p targets the mRNA of RNF123 [miRTarBase; PMID 21355095, 28389511]
138. Binding partners, no direction known: SMAD2 [HPRD, SPIKE; PMID 15231748]; SMAD9 [HPRD, SPIKE; PMID 15231748]; UBAC1 [HINT, HPRD, IntAct, SPIKE; PMID 15531880, 17353931, 33961781]

Intercellular roles and location: intracellular, transmembrane